# High-throughput cluster 3
Organism: Saccharomyces cerevisiae S288C
Source: YHTP2008, clusters from affinity purification and mass spectrometry

Subunits:
1. ANC1
2. DST1
3. IWR1
4. MAF1
5. MET10
6. RET1
7. RPA12
8. RPA135
9. RPA14
10. RPA190
11. RPA34
12. RPA43
13. RPA49
14. RPB1
15. RPB10
16. RPB11
17. RPB2
18. RPB3
19. RPB4
20. RPB5
21. RPB7
22. RPB8
23. RPB9
24. RPC11
25. RPC17
26. RPC19
27. RPC25
28. RPC31
29. RPC34
30. RPC37
31. RPC40
32. RPC53
33. RPC82
34. RPO26
35. RPO31
36. SPT4
37. SPT5
38. TFG1
39. TFG2
40. YHL021C
41. YHR143WA

Related known complex: RNA polymerase I; RNA polymerase II; RNA polymerase III; TFIIF